Penflufen: biotransformation pathway (enviPath, EAWAG-SOIL)

The environmental fate of penflufen was investigated in a number of laboratory studies using material radiolabeled in the phenyl (UL) or the 3 position of the pyrazole ring. Results of laboratory aerobic route and rate of degradation studies carried out at 20°C are available for four European soils (120 days duration) and at 25°C for two US soils (365 day duration). Two major metabolites (>10% AR) were detected under aerobic conditions, the first was identified in both the European and the US soils, but the second was only evident from the US soils and wasn’t formed until after the European soil study had finished. They were identified as penflufen-3-hydroxy-butyl which peaked at 16.0% AR after 273 days at 25°C and Penflufenpyrazolyl- AAP at 11.5% AR also after 273 days at 25°C. Mineralisation in the six soils ranged between 1.5% AR and 6.5% AR at 20°C (after 120 days) and between 7.9% and 9.8% AR at 25°C (after 365 days). Non extractable residues were between 11.4% AR and 19.3% AR at 20°C (after 120 days) and between 17.6% and 25.8% AR at 25°C (after 365 days).